L-histidine biosynthesis in Rhodopseudomonas palustris (strain BisA53)

Class: Amino-acid biosynthesis

Sub-pathway: L-histidine from 5-phospho-alpha-D-ribose 1-diphosphate
Step 1 of 9: ATP phosphoribosyltransferase, gene hisG (RPE_0871), UniProt Q07TA7, EC 2.4.2.17
  1-(5-phospho-beta-D-ribosyl)-ATP + diphosphate = 5-phospho-alpha-D-ribose 1-diphosphate + ATP [RHEA:18473]
  Cofactors: Mg(2+)
  Regulation: Feedback inhibited by histidine.
  Location: Cytoplasm
  Evidence for the pathway: by sequence model
Step 3 of 9: Phosphoribosyl-AMP cyclohydrolase, gene hisI (RPE_2349), UniProt Q07P45, EC 3.5.4.19
  1-(5-phospho-beta-D-ribosyl)-5'-AMP + H2O = 1-(5-phospho-beta-D-ribosyl)-5-[(5-phospho-beta-D-ribosylamino)methylideneamino]imidazole-4-carboxamide [RHEA:20049]
  Cofactors: Mg(2+), Zn(2+)
  Location: Cytoplasm
  Evidence for the pathway: by sequence model
Step 4 of 9: 1-(5-phosphoribosyl)-5-[(5-phosphoribosylamino)methylideneamino] imidazole-4-carboxamide isomerase, gene hisA (RPE_0367), UniProt Q07UQ8, EC 5.3.1.16
  1-(5-phospho-beta-D-ribosyl)-5-[(5-phospho-beta-D-ribosylamino)methylideneamino]imidazole-4-carboxamide = 5-[(5-phospho-1-deoxy-D-ribulos-1-ylimino)methylamino]-1-(5-phospho-beta-D-ribosyl)imidazole-4-carboxamide [RHEA:15469]
  Location: Cytoplasm
  Evidence for the pathway: by sequence model
Step 5 of 9: Imidazole glycerol phosphate synthase subunit HisF, gene hisF (RPE_0366), UniProt Q07UQ9, EC 4.3.2.10
  5-[(5-phospho-1-deoxy-D-ribulos-1-ylimino)methylamino]-1-(5-phospho-beta-D-ribosyl)imidazole-4-carboxamide + L-glutamine = D-erythro-1-(imidazol-4-yl)glycerol 3-phosphate + 5-amino-1-(5-phospho-beta-D-ribosyl)imidazole-4-carboxamide + L-glutamate + H(+) [RHEA:24793]
  Location: Cytoplasm
  Evidence for the pathway: by sequence model
Step 6 of 9: Imidazoleglycerol-phosphate dehydratase, gene hisB (RPE_0370), UniProt Q07UQ5, EC 4.2.1.19
  D-erythro-1-(imidazol-4-yl)glycerol 3-phosphate = 3-(imidazol-4-yl)-2-oxopropyl phosphate + H2O [RHEA:11040]
  Location: Cytoplasm
  Evidence for the pathway: by sequence model
Step 7 of 9: Histidinol-phosphate aminotransferase, gene hisC (RPE_4342), UniProt Q07IG8, EC 2.6.1.9
  L-histidinol phosphate + 2-oxoglutarate = 3-(imidazol-4-yl)-2-oxopropyl phosphate + L-glutamate [RHEA:23744]
  Cofactors: pyridoxal 5'-phosphate
  Evidence for the pathway: by sequence model
